USF2
Organism: Homo sapiens

Complexes listed under this subunit:
1. USF2 upstream stimulatory factor complex: USF2 x4 [ComplexPortal, PDB; PMID 14755292; PDB:8ia3]
2. USF1-USF2 complex: USF1, USF2 [CORUM, ComplexPortal, hu.MAP, hu.MAP2, hu.MAP3; PMID 14755292, 14573800]